Dietary Fats (part 10 of 22)
Rattus norvegicus, Comparative Toxicogenomics Database, MeSH D004041

- Atorvastatin inhibits the reaction [[Dietary Fats co-treated with Ergocalciferols] results in increased expression of TLR4 mRNA] (PMID 38213245)
- Atorvastatin inhibits the reaction [[Dietary Fats co-treated with Ergocalciferols] results in increased expression of TLR4 protein] (PMID 38213245)
- [Dietary Fats co-treated with Ergocalciferols] results in increased expression of TLR4 mRNA (PMID 38213245)
- [Dietary Fats co-treated with Ergocalciferols] results in increased expression of TLR4 protein (PMID 38213245)
- Dietary Fats promotes the reaction [Sevoflurane results in increased expression of TLR4 mRNA] (PMID 35174938)
- Dietary Fats promotes the reaction [Sevoflurane results in increased expression of TLR4 protein] (PMID 35174938)
- Taohong Siwu decoction II inhibits the reaction [[Dietary Fats co-treated with Ergocalciferols] results in increased expression of TLR4 mRNA] (PMID 38213245)
- Taohong Siwu decoction II inhibits the reaction [[Dietary Fats co-treated with Ergocalciferols] results in increased expression of TLR4 protein] (PMID 38213245)
- 1,3,7,9-tetramethyluric acid inhibits the reaction [[Dietary Fats co-treated with Ethanol co-treated with Carbon Tetrachloride] results in increased expression of TNF protein] (PMID 35872049)
- 4-(2-methylthiophenyl)-N-(1,2,3,4-tetrahydronaphthalen-1-yl)-1-piperazinehexanamide affects the reaction [SB 269970 affects the reaction [Dietary Fats promotes the reaction [Isoproterenol results in increased expression of TNF mRNA]]] (PMID 32329363)
- 4-(2-methylthiophenyl)-N-(1,2,3,4-tetrahydronaphthalen-1-yl)-1-piperazinehexanamide affects the reaction [SB 269970 affects the reaction [Isoproterenol promotes the reaction [Dietary Fats results in increased expression of TNF mRNA]]] (PMID 32329363)
- 4-(2-methylthiophenyl)-N-(1,2,3,4-tetrahydronaphthalen-1-yl)-1-piperazinehexanamide inhibits the reaction [Dietary Fats promotes the reaction [Isoproterenol results in increased expression of TNF mRNA]] (PMID 32329363)
- 4-(2-methylthiophenyl)-N-(1,2,3,4-tetrahydronaphthalen-1-yl)-1-piperazinehexanamide inhibits the reaction [Isoproterenol promotes the reaction [Dietary Fats results in increased expression of TNF mRNA]] (PMID 32329363)
- 7,3'-dihydroxy-4'-methoxyisoflavone inhibits the reaction [[Dietary Fats co-treated with Streptozocin] results in increased expression of TNF protein] (PMID 31726037)
- [[Air Pollutants results in increased abundance of Ozone] which co-treated with Dietary Fats] results in increased expression of TNF mRNA (PMID 36412511)
- Atorvastatin inhibits the reaction [[Dietary Fats co-treated with Ergocalciferols] results in increased expression of TNF protein] (PMID 38213245)
- Atorvastatin inhibits the reaction [Dietary Fats promotes the reaction [Isoproterenol results in increased expression of TNF mRNA]] (PMID 32329363)
- Atorvastatin inhibits the reaction [Isoproterenol promotes the reaction [Dietary Fats results in increased expression of TNF mRNA]] (PMID 32329363)
- bisacurone inhibits the reaction [[Dietary Sugars co-treated with Dietary Fats co-treated with Streptozocin] results in increased expression of TNF protein] (PMID 36510688)
- [bisphenol A co-treated with Dietary Fats] results in increased expression of TNF mRNA (PMID 25112833)
- [bisphenol A co-treated with Dietary Fats] results in increased expression of TNF protein (PMID 25112833)
- bisphenol A diglycidyl ether inhibits the reaction [caryophyllene inhibits the reaction [[Dietary Fats co-treated with Fructose] results in increased expression of TNF protein]] (PMID 30343038)
- Boron inhibits the reaction [Dietary Fats results in increased expression of TNF mRNA] (PMID 36419211)
- Cadmium promotes the reaction [Dietary Fats results in increased expression of TNF mRNA] (PMID 39142430)
- Capsaicin inhibits the reaction [Dietary Fats results in decreased expression of TNF mRNA] (PMID 20359164)
- caryophyllene inhibits the reaction [[Dietary Fats co-treated with Fructose] results in increased expression of TNF protein] (PMID 30343038)
- Catechin inhibits the reaction [Dietary Fats results in increased expression of TNF mRNA] (PMID 23365609)
- Catechin inhibits the reaction [Dietary Fats results in increased expression of TNF protein] (PMID 23365609)
- Celecoxib inhibits the reaction [Dietary Fats results in increased expression of TNF mRNA] (PMID 19247274, 20039930)
- Celecoxib inhibits the reaction [Dietary Fats results in increased expression of TNF protein] (PMID 20039930)
- Cholecalciferol inhibits the reaction [Dietary Fats results in decreased expression of TNF mRNA] (PMID 29653100)
- Cholecalciferol inhibits the reaction [Dietary Fats results in increased expression of TNF protein] (PMID 29653100)
- cobaltiprotoporphyrin inhibits the reaction [Dietary Fats results in increased expression of and results in increased secretion of TNF protein] (PMID 25959017)
- [dapagliflozin co-treated with Atorvastatin] inhibits the reaction [[Dietary Fats co-treated with Fructose] results in increased expression of TNF protein] (PMID 34939712)
- dapagliflozin inhibits the reaction [[Dietary Fats co-treated with Fructose] results in increased expression of TNF protein] (PMID 34939712)
- dapagliflozin inhibits the reaction [[Dietary Fats co-treated with Streptozocin] results in increased expression of TNF protein] (PMID 34391751)
- Diazinon promotes the reaction [Dietary Fats results in increased expression of TNF protein] (PMID 30359674)
- [Dietary Fats co-treated with Diethylnitrosamine] results in increased expression of TNF mRNA (PMID 19004024)
- [Dietary Fats co-treated with Dust] affects the expression of TNF mRNA (PMID 34745924)
- [Dietary Fats co-treated with Ergocalciferols] results in increased expression of TNF protein (PMID 38213245)
- [Dietary Fats co-treated with estradiol 3-benzoate] results in increased expression of TNF mRNA (PMID 39368565)
- [Dietary Fats co-treated with Ethanol co-treated with Carbon Tetrachloride] results in increased expression of TNF protein (PMID 35872049)
- [Dietary Fats co-treated with Fructose] results in increased expression of TNF protein (PMID 30343038, 34939712)
- [Dietary Fats co-treated with Resveratrol] affects the expression of TNF mRNA (PMID 26055348)
- [Dietary Fats co-treated with Streptozocin co-treated with Quercetin] affects the expression of TNF mRNA (PMID 21439094)
- [Dietary Fats co-treated with Streptozocin] inhibits the reaction [Ovalbumin results in increased expression of TNF protein] (PMID 36547818)
- [Dietary Fats co-treated with Streptozocin] results in increased expression of TNF mRNA (PMID 31100278)
- [Dietary Fats co-treated with Streptozocin] results in increased expression of TNF protein (PMID 31100278, 31726037, 34391751)
- [Dietary Fats co-treated with Sucrose] results in increased expression of TNF protein (PMID 39986364)
- Dietary Fats inhibits the reaction [Chlorpyrifos results in increased secretion of TNF protein] (PMID 31400786)
- Dietary Fats promotes the reaction [Ceruletide results in increased expression of TNF mRNA] (PMID 26873426)
- Dietary Fats promotes the reaction [Ceruletide results in increased secretion of TNF protein] (PMID 26873426)
- Dietary Fats promotes the reaction [Isoproterenol results in increased expression of TNF mRNA] (PMID 32329363)
- Dietary Fats promotes the reaction [Permethrin results in increased expression of TNF protein] (PMID 34224971)
- Dietary Fats promotes the reaction [Sevoflurane results in increased expression of TNF mRNA] (PMID 35174938)
- Dietary Fats promotes the reaction [Sevoflurane results in increased expression of TNF protein] (PMID 35174938)
- Dietary Fats results in increased expression of and results in increased secretion of TNF protein (PMID 25959017)
- [Dietary Sugars co-treated with Dietary Fats co-treated with Streptozocin] results in increased expression of TNF protein (PMID 36510688)
- [Diethylhexyl Phthalate co-treated with Dietary Fats] results in increased expression of TNF mRNA (PMID 33166671)
- Diosgenin inhibits the reaction [Dietary Fats results in increased expression of TNF protein] (PMID 39536891)
- Ellagic Acid inhibits the reaction [[Streptozocin co-treated with Dietary Fats] results in increased expression of TNF protein] (PMID 24877639)
- [Fish Oils co-treated with Resveratrol] inhibits the reaction [Dietary Fats results in increased expression of TNF protein] (PMID 23551926)
- Fish Oils inhibits the reaction [Dietary Fats results in increased expression of TNF protein] (PMID 23551926)
- Fungal Polysaccharides inhibits the reaction [[Dietary Fats co-treated with Streptozocin] results in increased expression of TNF mRNA] (PMID 31100278)
- Fungal Polysaccharides inhibits the reaction [[Dietary Fats co-treated with Streptozocin] results in increased expression of TNF protein] (PMID 31100278)
- Gallic Acid affects the reaction [[Dietary Fats co-treated with Dust] affects the expression of TNF mRNA] (PMID 34745924)
- Gallic Acid inhibits the reaction [[Streptozocin co-treated with Dietary Fats] results in increased expression of TNF protein] (PMID 26341651)
- gamma-sitosterol inhibits the reaction [[Dietary Fats co-treated with Sucrose] results in increased expression of TNF protein] (PMID 39986364)
- Glyburide inhibits the reaction [[Dietary Sugars co-treated with Dietary Fats co-treated with Streptozocin] results in increased expression of TNF protein] (PMID 36510688)
- hesperetin inhibits the reaction [[Streptozocin co-treated with Dietary Fats] results in increased expression of TNF protein] (PMID 34922902)
- hugan qingzhi inhibits the reaction [Dietary Fats results in increased expression of TNF protein] (PMID 38216941)
- iodopravadoline inhibits the reaction [caryophyllene inhibits the reaction [[Dietary Fats co-treated with Fructose] results in increased expression of TNF protein]] (PMID 30343038)
- Isoproterenol promotes the reaction [Dietary Fats results in increased expression of TNF mRNA] (PMID 32329363)
- [Lead co-treated with Dietary Fats] results in increased expression of TNF mRNA (PMID 37244597)
- Metformin inhibits the reaction [[Dietary Fats co-treated with Sucrose] results in increased expression of TNF protein] (PMID 39986364)
- Metformin inhibits the reaction [[Streptozocin co-treated with Dietary Fats] results in increased expression of TNF protein] (PMID 35085591)
- Metformin promotes the reaction [[Dietary Fats co-treated with Streptozocin] inhibits the reaction [Ovalbumin results in increased expression of TNF protein]] (PMID 36547818)
- morin analog inhibits the reaction [[Streptozocin co-treated with Dietary Fats] results in increased expression of TNF protein] (PMID 24854284)
- nimesulide inhibits the reaction [Dietary Fats results in increased expression of TNF mRNA] (PMID 19247274, 20039930)
- nimesulide inhibits the reaction [Dietary Fats results in increased expression of TNF protein] (PMID 20039930)
- Orlistat inhibits the reaction [Dietary Fats results in increased expression of TNF mRNA] (PMID 32450208)
- Permethrin promotes the reaction [Dietary Fats results in increased expression of TNF protein] (PMID 34224971)
- Phenobarbital inhibits the reaction [Dietary Fats results in increased expression of TNF mRNA] (PMID 36657701)
- Pioglitazone inhibits the reaction [[Dietary Fats co-treated with Fructose] results in increased expression of TNF protein] (PMID 30343038)
- Plant Extracts inhibits the reaction [Dietary Fats results in increased expression of TNF mRNA] (PMID 23365609)
- Plant Extracts inhibits the reaction [Dietary Fats results in increased expression of TNF protein] (PMID 23365609)
- Plant Extracts inhibits the reaction [[Streptozocin co-treated with Dietary Fats] results in increased expression of TNF protein] (PMID 34922902)
- Quercetin inhibits the reaction [Dietary Fats promotes the reaction [Ceruletide results in increased expression of TNF mRNA]] (PMID 26873426)
- Quercetin inhibits the reaction [[Streptozocin co-treated with Dietary Fats] results in increased expression of TNF protein] (PMID 34922902)
- Resveratrol inhibits the reaction [Dietary Fats results in increased expression of TNF protein] (PMID 23551926, 25025298, 26055348)
- Rosiglitazone inhibits the reaction [Dietary Fats results in increased expression of TNF protein] (PMID 20965162)
- SB 269970 affects the reaction [Dietary Fats promotes the reaction [Isoproterenol results in increased expression of TNF mRNA]] (PMID 32329363)
- SB 269970 affects the reaction [Isoproterenol promotes the reaction [Dietary Fats results in increased expression of TNF mRNA]] (PMID 32329363)
- [Streptozocin co-treated with Dietary Fats] results in increased expression of TNF protein (PMID 20665664, 24854284, 24877639)
- Taohong Siwu decoction II inhibits the reaction [[Dietary Fats co-treated with Ergocalciferols] results in increased expression of TNF protein] (PMID 38213245)
- tin protoporphyrin IX inhibits the reaction [cobaltiprotoporphyrin inhibits the reaction [Dietary Fats results in increased expression of and results in increased secretion of TNF protein]] (PMID 25959017)
- Zinc Compounds inhibits the reaction [[Streptozocin co-treated with Dietary Fats] results in increased expression of TNF protein] (PMID 24854284)
- [Streptozocin co-treated with Dietary Fats] results in increased expression of TNFAIP1 mRNA (PMID 20665664)
- Dietary Fats promotes the reaction [Permethrin results in increased expression of TNNI3 protein] (PMID 34224971)
- dapagliflozin inhibits the reaction [[Dietary Fats co-treated with Streptozocin] results in increased expression of TP53 protein] (PMID 34391751)
- [Dietary Fats co-treated with Streptozocin] results in increased expression of TP53 protein (PMID 34391751)
- [Dietary Fats co-treated with Sucrose] results in increased expression of TP53 mRNA (PMID 39986364)
- Finasteride inhibits the reaction [Dietary Fats results in increased expression of TP53 protein] (PMID 39265715)
- Metformin inhibits the reaction [[Dietary Fats co-treated with Sucrose] results in increased expression of TP53 mRNA] (PMID 39986364)
- Orlistat inhibits the reaction [Dietary Fats results in increased expression of TP53 mRNA] (PMID 32450208)
- [Dietary Fats co-treated with estradiol 3-benzoate] results in increased expression of TP63 protein (PMID 39368565)
- [Dietary Fats co-treated with estradiol 3-benzoate] results in increased expression of TXNIP mRNA (PMID 39368565)
- [Dietary Fats co-treated with estradiol 3-benzoate] results in increased expression of TXNIP protein (PMID 39368565)
- Dietary Fats inhibits the reaction [Diethylhexyl Phthalate results in increased expression of and results in increased phosphorylation of TYK2 protein] (PMID 31262386)
- [Diethylhexyl Phthalate co-treated with Dietary Fats] affects the expression of TYK2 mRNA (PMID 31262386)
- 3,3',5',5,7-pentahydroflavanone inhibits the reaction [Dietary Fats results in decreased expression of UCP1 mRNA] (PMID 30372826)
- aromadedrin inhibits the reaction [Dietary Fats results in decreased expression of UCP1 mRNA] (PMID 30372826)
- aromadendrin 3-O-beta-D-glucopyranoside inhibits the reaction [Dietary Fats results in decreased expression of UCP1 mRNA] (PMID 30372826)
- Capsaicin promotes the reaction [Dietary Fats results in increased expression of UCP1 mRNA] (PMID 20359164)
- epigallocatechin gallate analog inhibits the reaction [Dietary Fats results in decreased expression of UCP1 protein] (PMID 39577827)
- kaempferol inhibits the reaction [Dietary Fats results in decreased expression of UCP1 mRNA] (PMID 30372826)
- naringenin-7-O-glucoside inhibits the reaction [Dietary Fats results in decreased expression of UCP1 mRNA] (PMID 30372826)
- naringenin inhibits the reaction [Dietary Fats results in decreased expression of UCP1 mRNA] (PMID 30372826)
- oligochitosan analog inhibits the reaction [Dietary Fats results in decreased expression of UCP1 protein] (PMID 39577827)
- Plant Extracts inhibits the reaction [Dietary Fats results in decreased expression of UCP1 mRNA] (PMID 30372826)
- Quercetin inhibits the reaction [Dietary Fats results in decreased expression of UCP1 mRNA] (PMID 30372826)
- taxifolin analog inhibits the reaction [Dietary Fats results in decreased expression of UCP1 mRNA] (PMID 30372826)
- Capsaicin inhibits the reaction [Dietary Fats results in decreased expression of UCP2 mRNA] (PMID 20359164)
- Catechin inhibits the reaction [Dietary Fats results in decreased expression of UCP2 mRNA] (PMID 23365609)
- Dichlorodiphenyl Dichloroethylene promotes the reaction [Dietary Fats results in increased expression of UCP2 mRNA] (PMID 31022254)
- Dichlorodiphenyl Dichloroethylene promotes the reaction [Dietary Fats results in increased expression of UCP2 protein] (PMID 31022254)
- Dietary Fats inhibits the reaction [Dichlorodiphenyl Dichloroethylene results in increased expression of UCP2 mRNA] (PMID 31022254)
- Dietary Fats inhibits the reaction [Dichlorodiphenyl Dichloroethylene results in increased expression of UCP2 protein] (PMID 31022254)
- [Dietary Sucrose co-treated with Dietary Fats] results in increased expression of UCP2 mRNA (PMID 23529981)
- [Diethylhexyl Phthalate co-treated with Dietary Fats] results in increased expression of UCP2 mRNA (PMID 33166671)
- Plant Extracts inhibits the reaction [Dietary Fats results in decreased expression of UCP2 mRNA] (PMID 23365609)
- Resveratrol inhibits the reaction [Dietary Fats results in increased expression of UCP2 mRNA] (PMID 25228148)
- Resveratrol inhibits the reaction [Dietary Fats results in increased expression of UCP2 protein] (PMID 25228148)
- Thioctic Acid inhibits the reaction [Dietary Fats results in decreased expression of UCP2 mRNA] (PMID 22327056, 22464149)
- Capsaicin inhibits the reaction [Dietary Fats results in increased expression of UCP3 protein] (PMID 20517883)
- Catechin inhibits the reaction [Dietary Fats results in decreased expression of UCP3 mRNA] (PMID 23365609)
- Plant Extracts inhibits the reaction [Dietary Fats results in decreased expression of UCP3 mRNA] (PMID 23365609)
- [Dietary Fats co-treated with Dietary Sucrose] results in increased expression of UGT1A1 mRNA (PMID 17967931)
- [Dietary Fats co-treated with Dietary Sucrose] results in increased expression of UGT1A1 protein (PMID 17967931)
- 1,7-phenanthroline promotes the reaction [[Dietary Fats co-treated with Dietary Sucrose] results in increased expression of UGT1A6 protein] (PMID 17967931)
- [Dietary Fats co-treated with Dietary Sucrose] results in increased expression of UGT1A6 mRNA (PMID 17967931)
- [Dietary Fats co-treated with Dietary Sucrose] results in increased expression of UGT1A6 protein (PMID 17967931)
- [Dietary Fats co-treated with Dietary Sucrose] affects the expression of UGT1A7 mRNA (PMID 17967931)
- [Dietary Fats co-treated with Dietary Sucrose] affects the expression of UGT1A7 protein (PMID 17967931)
- [Dietary Fats co-treated with Dietary Sucrose] affects the expression of UGT2B1 mRNA (PMID 17967931)
- [Dietary Fats co-treated with Dietary Sucrose] affects the expression of UGT2B1 protein (PMID 17967931)
- esculetin inhibits the reaction [Dietary Fats results in increased expression of USP16 mRNA] (PMID 28946194)
- esculetin inhibits the reaction [[Streptozocin co-treated with Dietary Fats] results in increased expression of USP16 mRNA] (PMID 28946194)
- [Streptozocin co-treated with Dietary Fats] results in increased expression of USP16 mRNA (PMID 28946194)
- esculetin inhibits the reaction [Dietary Fats results in increased expression of USP22 mRNA] (PMID 28946194)
- esculetin inhibits the reaction [[Streptozocin co-treated with Dietary Fats] results in increased expression of USP22 mRNA] (PMID 28946194)
- [Streptozocin co-treated with Dietary Fats] results in increased expression of USP22 mRNA (PMID 28946194)
- bisphenol A diglycidyl ether inhibits the reaction [caryophyllene inhibits the reaction [[Dietary Fats co-treated with Fructose] results in increased expression of VCAM1 protein]] (PMID 30343038)
- caryophyllene inhibits the reaction [[Dietary Fats co-treated with Fructose] results in increased expression of VCAM1 protein] (PMID 30343038)
- [Dietary Fats co-treated with Fructose] results in increased expression of VCAM1 protein (PMID 30343038)
- [Dietary Fats co-treated with Sucrose] results in increased expression of VCAM1 mRNA (PMID 39986364)
- Dietary Fats promotes the reaction [sodium arsenite results in increased expression of VCAM1 protein] (PMID 38042275)
- esculetin inhibits the reaction [Dietary Fats results in increased expression of VCAM1 mRNA] (PMID 28946194)
- esculetin inhibits the reaction [[Streptozocin co-treated with Dietary Fats] results in increased expression of VCAM1 mRNA] (PMID 28946194)
- [gamma-sitosterol co-treated with Dietary Fats co-treated with Sucrose] results in increased expression of VCAM1 mRNA (PMID 39986364)
- iodopravadoline inhibits the reaction [caryophyllene inhibits the reaction [[Dietary Fats co-treated with Fructose] results in increased expression of VCAM1 protein]] (PMID 30343038)
- Metformin inhibits the reaction [[Dietary Fats co-treated with Sucrose] results in increased expression of VCAM1 mRNA] (PMID 39986364)
- Pioglitazone inhibits the reaction [[Dietary Fats co-treated with Fructose] results in increased expression of VCAM1 protein] (PMID 30343038)
- [Streptozocin co-treated with Dietary Fats] results in increased expression of VCAM1 mRNA (PMID 28946194)
- Cholecalciferol inhibits the reaction [Dietary Fats results in decreased expression of VDR mRNA] (PMID 29653100)
- cobaltiprotoporphyrin inhibits the reaction [Dietary Fats results in increased expression of VEGFA protein] (PMID 25959017)
- [Dietary Fats co-treated with Cholesterol, Dietary co-treated with cyanoginosin LR] results in decreased expression of VEGFA protein (PMID 34740672)
- Diosgenin inhibits the reaction [Dietary Fats results in increased expression of VEGFA mRNA] (PMID 39536891)
- Diosgenin inhibits the reaction [Dietary Fats results in increased expression of VEGFA protein] (PMID 39536891)
- Pioglitazone inhibits the reaction [Dietary Fats results in increased expression of VEGFA mRNA] (PMID 26281317)
- Quercetin inhibits the reaction [Dietary Fats results in increased expression of VEGFA mRNA] (PMID 26281317)
- Simvastatin inhibits the reaction [Dietary Fats results in increased expression of VEGFA mRNA] (PMID 39536891)
- Simvastatin inhibits the reaction [Dietary Fats results in increased expression of VEGFA protein] (PMID 39536891)
- tin protoporphyrin IX inhibits the reaction [cobaltiprotoporphyrin inhibits the reaction [Dietary Fats results in increased expression of VEGFA protein]] (PMID 25959017)
- [Dietary Fats co-treated with Cholesterol, Dietary co-treated with cyanoginosin LR] results in increased expression of VEGFD mRNA (PMID 34740672)
- 6-chloro-2,3,4,9-tetrahydro-1H-carbazole-1-carboxamide inhibits the reaction [Dietary Fats results in increased expression of VIM protein] (PMID 31981641)
- Capsaicin inhibits the reaction [Dietary Fats results in increased expression of VIM protein] (PMID 20359164)
- [dapagliflozin co-treated with Atorvastatin] inhibits the reaction [[Dietary Fats co-treated with Fructose] results in increased expression of VIM protein] (PMID 34939712)
- [[Dietary Fats co-treated with Cholecalciferol] affects the susceptibility to Particulate Matter] which affects the expression of VIM mRNA (PMID 39671242)
- [[Dietary Fats co-treated with Cholecalciferol] affects the susceptibility to Particulate Matter] which affects the expression of VIM protein (PMID 39671242)
- [Dietary Fats co-treated with Fructose] results in increased expression of VIM protein (PMID 34939712)
- [dapagliflozin co-treated with Atorvastatin] inhibits the reaction [[Dietary Fats co-treated with Fructose] results in decreased expression of WT1 protein] (PMID 34939712)
- [Dietary Fats co-treated with Fructose] results in decreased expression of WT1 protein (PMID 34939712)
- Ethanol affects the reaction [Dietary Fats affects the expression of WT1 protein] (PMID 31811911)
- Bilirubin inhibits the reaction [[Streptozocin co-treated with Dietary Fats] results in decreased expression of XBP1 mRNA alternative form] (PMID 37054934)
- Dietary Fats promotes the reaction [Ceruletide results in increased expression of XBP1 mRNA alternative form] (PMID 26873426)
- Dietary Fats promotes the reaction [Ceruletide results in increased expression of XBP1 protein alternative form] (PMID 26873426)
- [Streptozocin co-treated with Dietary Fats] results in decreased expression of XBP1 mRNA alternative form (PMID 37054934)
- Dietary Fats results in decreased expression of and results in decreased activity of YAP1 protein (PMID 24147051)

Effects on cell and tissue processes:
- 6-chloro-2,3,4,9-tetrahydro-1H-carbazole-1-carboxamide inhibits the reaction [[Dietary Fats affects 4-hydroxyproline metabolic process] which results in increased abundance of Hydroxyproline], in Kidney (PMID 31981641)
- Dietary Fats affects 4-hydroxyproline metabolic process, in Kidney (PMID 31981641)
- [Dietary Fats affects 4-hydroxyproline metabolic process] which results in increased abundance of Hydroxyproline, in Kidney (PMID 31981641)
- [Dietary Fats co-treated with Sucrose] results in increased acetyl-CoA carboxylase activity, in Liver (PMID 39746502)
- [[Dietary Fats co-treated with Sucrose] results in increased acetyl-CoA carboxylase activity] which results in increased activity of ACACA protein, in Liver (PMID 39746502)
- Metformin inhibits the reaction [[Dietary Fats co-treated with Sucrose] results in increased acetyl-CoA carboxylase activity], in Liver (PMID 39746502)
- Metformin inhibits the reaction [[[Dietary Fats co-treated with Sucrose] results in increased acetyl-CoA carboxylase activity] which results in increased expression of and results in increased activity of ACACA protein], in Liver (PMID 39746502)
- oxymatrine inhibits the reaction [[Dietary Fats co-treated with Sucrose] results in increased acetyl-CoA carboxylase activity], in Liver (PMID 39746502)
- oxymatrine inhibits the reaction [[[Dietary Fats co-treated with Sucrose] results in increased acetyl-CoA carboxylase activity] which results in increased expression of and results in increased activity of ACACA protein], in Liver (PMID 39746502)
- cobaltiprotoporphyrin inhibits the reaction [Dietary Fats results in decreased activation of protein kinase B activity], in Kidney Glomerulus (PMID 25959017)
- cobaltiprotoporphyrin inhibits the reaction [Dietary Fats results in decreased activation of protein kinase B activity], in Kidney (PMID 22193921)
- Dietary Fats results in decreased activation of protein kinase B activity, in Kidney Glomerulus (PMID 25959017)
- Dietary Fats results in decreased activation of protein kinase B activity, in Kidney (PMID 22193921)
- stannous mesoporphyrin inhibits the reaction [cobaltiprotoporphyrin inhibits the reaction [Dietary Fats results in decreased activation of protein kinase B activity]], in Kidney (PMID 22193921)
- tin protoporphyrin IX inhibits the reaction [cobaltiprotoporphyrin inhibits the reaction [Dietary Fats results in decreased activation of protein kinase B activity]], in Kidney Glomerulus (PMID 25959017)
- AM 251 inhibits the reaction [Dietary Fats results in increased adipose tissue development], in Abdominal Muscles (PMID 26671069)
- Dietary Fats results in increased adipose tissue development, in Epididymis, Adipose Tissue (PMID 33262480)
- Dietary Fats results in increased adipose tissue development, in Abdominal Muscles (PMID 26671069)
- nuciferine inhibits the reaction [Dietary Fats results in increased adipose tissue development], in Epididymis, Adipose Tissue (PMID 33262480)
- [AM 251 co-treated with Dietary Fats] affects adult feeding behavior (PMID 26671069)
- Dietary Fats affects adult feeding behavior (PMID 26671069)
- Dietary Fats affects aldosterone metabolic process, in Plasma (PMID 22355066)
- [bisphenol A co-treated with Dietary Fats] results in increased alkaline phosphatase activity, in Blood, Serum (PMID 35945320)
- [Dietary Carbohydrates co-treated with Dietary Fats] results in increased alkaline phosphatase activity, in Plasma (PMID 22535755)
- [Dietary Fats co-treated with Streptozocin] results in increased alkaline phosphatase activity, in Serum (PMID 29614383, 36169646)
- Ficusin inhibits the reaction [[Streptozocin co-treated with Dietary Fats] results in increased alkaline phosphatase activity], in Liver (PMID 27350165)
- Metformin inhibits the reaction [[Dietary Fats co-treated with Streptozocin] results in increased alkaline phosphatase activity], in Serum (PMID 29614383)
- nerolidol inhibits the reaction [[Dietary Fats co-treated with Streptozocin] results in increased alkaline phosphatase activity], in Serum (PMID 36169646)
- Pioglitazone inhibits the reaction [[Streptozocin co-treated with Dietary Fats] results in increased alkaline phosphatase activity], in Liver (PMID 27350165)
- Plant Extracts inhibits the reaction [[Dietary Fats co-treated with Streptozocin] results in increased alkaline phosphatase activity], in Serum (PMID 29614383)
- Quercetin inhibits the reaction [[Dietary Carbohydrates co-treated with Dietary Fats] results in increased alkaline phosphatase activity], in Plasma (PMID 22535755)
- [Streptozocin co-treated with Dietary Fats] results in increased alkaline phosphatase activity, in Liver (PMID 27350165)
- [Streptozocin co-treated with Dietary Fats] results in increased alkaline phosphatase activity, in Serum (PMID 37054934)
- Dietary Fats promotes the reaction [Valproic Acid results in decreased amino acid biosynthetic process], in Liver (PMID 24442146)
- [Dietary Fats co-treated with Sucrose] results in decreased AMP-activated protein kinase activity, in Liver (PMID 39746502)
- [Dietary Fats results in decreased positive regulation of peptidyl-threonine phosphorylation] which results in decreased AMP-activated protein kinase activity, in Kidney (PMID 27551045)
